NAD+ + (S)-Malic acid = NADH + Pyruvic acid + CO2 ( Pyruvate metabolism )

Organism: Homo sapiens
Source: INOH (Pathway Commons 12) MI0025745

Steps:

Step 1. Oxidation/reduction
Reaction: Pyruvic acid + NADH + CO2 <=> NAD+ + (S)-Malic acid
Location: cell
Catalysed by: ME1 | ME3
Follows, from another pathway: NAD+ + (S)-Lactic acid = NADH + Pyruvic acid ( Pyruvate metabolism ); NAD+ + (R)-Lactic acid = NADH + Pyruvic acid ( Pyruvate metabolism )

Genes (2): ME1, ME3